Organism: Koribacter versatilis (strain Ellin345)

Sub-pathway: CMP-3-deoxy-D-manno-octulosonate from 3-deoxy-D-manno-octulosonate and CTP
Step 1 of 1: 3-deoxy-manno-octulosonate cytidylyltransferase, gene kdsB (Acid345_0573), UniProt Q1IU72, EC 2.7.7.38
  3-deoxy-alpha-D-manno-oct-2-ulosonate + CTP = CMP-3-deoxy-beta-D-manno-octulosonate + diphosphate [RHEA:23448]
  Location: Cytoplasm
  Function: Activates KDO (a required 8-carbon sugar) for incorporation into bacterial lipopolysaccharide in Gram-negative bacteria.
  Evidence for the pathway: by sequence model

Pathway: CMP-3-deoxy-D-manno-octulosonate biosynthesis (nucleotide-sugar biosynthesis) in Koribacter versatilis (strain Ellin345).
